Target: KBTBD6
Organism: Homo sapiens
Identifier: Q86V97
Protein name: Kelch repeat and BTB domain-containing protein 6

Regulation collected from pathway and interaction resources:
- E2F4 (Transcription factor E2F4) regulates transcription of KBTBD6 [HTRIdb; PMID 17531812]
- Binding partners, no direction known: CUL3 [HINT, InnateDB, IntAct; PMID 30190310, 33961781, 34591642, 21145461, 25684205]; GABARAP [HINT, IntAct, Lit-BM-17, SPIKE; PMID 20562859, 25684205]; GABARAPL1 [HINT, IntAct, Lit-BM-17, SPIKE; PMID 20562859, 25684205]; GABARAPL2 [HINT, IntAct, SPIKE; PMID 20562859, 25684205]; KBTBD7 [HINT, IntAct; PMID 20562859, 26496610, 33961781, 25684205]; MAP1LC3B [HINT, IntAct, Lit-BM-17; PMID 20562859, 25684205]; MAP1LC3C [HINT, IntAct; PMID 20562859, 25684205]

Intercellular roles and location: intracellular